Possible Homo sapiens genes, matched automatically to the figure's text: ATG5, ATG7, ATF6, EIF2A, ATF4
Possible Mus musculus genes, matched automatically to the figure's text: Atg5, Atg7, Atf6, Eif2a, Atf4

Caption: A prospective model for clarifying the role and regulation of ATG5 and ATG7 on autophagy and ER stress. ATG5 and ATG7 induce autophagy, whereas repress ER stress and apoptosis through PERK signaling, one vital signal pathway of ER stress. “→” and “⊣” indicate activation and repression, respectively
Paper: ATG5 and ATG7 induced autophagy interplays with UPR via PERK signaling. Wei Zheng, et al. Cell Commun Signal. 2019;17:42. PMC6503447, F9
Pathway figure: Prospective model for clarifying the role and regulation of ATG5 and ATG7 on autophagy and ER stress
